Lysophospholipid acyltransferases
Organism: Homo sapiens
Source: HGNC, mainclass

Members (14):
- AGPAT1, AGPAT2, AGPAT3, AGPAT4, AGPAT5, LCLAT1, LPCAT1, LPCAT2, LPCAT3, LPCAT4, LPGAT1, MBOAT1, MBOAT2, MBOAT7